MNXR191769: RXN-9753.c

Reaction: (2R)-2-hydroxy-4-(methylsulfanyl)butanoate + Acceptor = 4-methylsulfanyl-2-oxobutanoate + a reduced two electron carrier
Not balanced or not checked.
Compounds:
- (2R)-2-hydroxy-4-(methylsulfanyl)butanoate (MNXM1364571; chebi:155852), C5H9O3S, charge -1, SMILES CSCC[C@@H](O)C(=O)[O-]
- Acceptor (MNXM8975; keggC:C00028)
- 4-methylsulfanyl-2-oxobutanoate (MNXM276; chebi:16723), C5H7O3S, charge -1, SMILES CSCCC(=O)C(=O)[O-]
- a reduced two electron carrier (MNXM36; metacycM:Donor-H2), H4*, charge 0, SMILES [H][*]([H])([H])[H]

The same reaction in each source database:
- ModelSEED rxn25813 (RXN-9753.c): 4-methylthio 2-oxobutyrate + Donor-H2 = Acceptor + 2-hydroxy-4-methylthiobutanoate
